hsa-miR-485-3p
Homo sapiens, miRTarBase

Content: experimentally tested microRNA to target interactions; genes are those of the organism named

Repressed targets with strong evidence (7):
- MAT1A (methionine adenosyltransferase 1A): Luciferase reporter assay; PMID 23241961
- NFYB (nuclear transcription factor Y subunit beta): Luciferase reporter assay, qRT-PCR, Western blot (site gaauggggaguguagAGAAAUGAGAGUCUGUAUGAUucuggaacagaga); PMID 21252292
- NTRK3 (neurotrophic receptor tyrosine kinase 3): Luciferase reporter assay (site GGUUGCCCCUUCUUCCCUCCAAUCAUCACUGUGC, GGUUGCCCCUUCUUCCCUCCAGUCAUCACUGUGC ); Luciferase reporter assay, Other, qrt-pcr; PMID 19370765, 33531648
- PBRM1 (polybromo 1): Luciferase reporter assay, qRT-PCR, Western blot, immunosorbent; PMID 26645583
- PPARGC1A (PPARG coactivator 1 alpha): Luciferase reporter assay (site UGUAUGAA, UGAUACUG); PMID 27010860
- SLC40A1 (solute carrier family 40 member 1): Luciferase reporter assay, QRTPCR, Western blot; PMID 23593016
- TLR4 (toll like receptor 4): ELISA, Luciferase reporter assay, qRT-PCR, Western blotting (site AGUAUGCUUGAAAAUGUAUGAU); PMID 34103911

Weak evidence from HITS-CLIP, PMID 19536157 (7):
- ABHD15 (abhydrolase domain containing 15)
- GRHL1 (grainyhead like transcription factor 1)
- HOMER2 (homer scaffold protein 2)
- MTF2 (metal response element binding transcription factor 2)
- NGDN (neuroguidin)
- NIPAL2 (NIPA like domain containing 2)
- RAD50 (RAD50 double strand break repair protein)

Weak evidence from HITS-CLIP, PMID 21572407 (1):
WDR17

Weak evidence from HITS-CLIP, PMID 22927820 (1):
MKLN1

Weak evidence from HITS-CLIP, PMID 23313552 (3):
SRSF2 SKIL MGAT5

Weak evidence from HITS-CLIP, PMID 23824327 (13):
GID4 HNRNPC FASLG QSOX2 UCHL5 HOXA13 IFTAP WSCD2 AGO3 HS3ST3B1 SRCAP TAS2R30 SS18

Weak evidence from HITS-CLIP, PMID 24374217 (13):
CLTC, DST, FLNB, GBF1, INTS3, MTRNR2L2, MTRNR2L8, NBEA, PJA2, RPS4X, SETX, TMED10, YWHAG

Weak evidence from HITS-CLIP, PMID 27418678 (2):
- EAF1 (ELL associated factor 1)
- RORA (RAR related orphan receptor A)

Weak evidence from PAR-CLIP, PMID 20371350 (2):
LINC00598, KANSL1

Weak evidence from PAR-CLIP, PMID 21572407 (5):
MAML3, PANK3, RCAN2, RPS6KA5, RTL6

Weak evidence from PAR-CLIP, PMID 22012620 (2):
- G6PC1 (glucose-6-phosphatase catalytic subunit 1)
- IL5RA (interleukin 5 receptor subunit alpha)

Weak evidence from PAR-CLIP, PMID 22100165 (1):
- IDS (iduronate 2-sulfatase)

Weak evidence from PAR-CLIP, PMID 23446348 (7):
LNPEP NRF1 RTP4 ANKRD33B TCF7L2 GAS1 FOCAD

Weak evidence from PAR-CLIP, PMID 23592263 (7):
- ARID1A (AT-rich interaction domain 1A)
- KPNA2 (karyopherin subunit alpha 2)
- MRI1 (methylthioribose-1-phosphate isomerase 1)
- PCGF3 (polycomb group ring finger 3)
- RREB1 (ras responsive element binding protein 1)
- SMIM13 (small integral membrane protein 13)
- TESK2 (testis associated actin remodelling kinase 2)

Weak evidence from PAR-CLIP, PMID 24398324 (1):
NAPEPLD

Weak evidence from PAR-CLIP, PMID 26701625 (1):
IFNLR1

Weak evidence from PAR-CLIP, PMID 27292025 (1):
- ANKRD62 (ankyrin repeat domain 62)
